Pathway figure: Sirtuins and epigenetic regulation of immune cell functions
Paper: NAD-Biosynthetic and Consuming Enzymes as Central Players of Metabolic Regulation of Innate and Adaptive Immune Responses in Cancer. Valentina Audrito, et al. Front Immunol. 2019;10:1720. PMC6671870, Figure 5
Candidate Homo sapiens genes, from OCR of the figure and alias matching: TAM, SIRT1, TLR4, SIRT3, SIRT4, SIRT5, SIRT7, SIRT6, SIRT2

Caption: Sirtuins and epigenetic regulation of immune cell functions. Sirtuins are a family of 7 members with different subcellular localization. These NAD-dependent deacetylases are involved in epigenetic regulation of metabolic reprogramming of cancer and immune cells and in promoting T cell differentiation and function. Particularly, in myeloid cells SIRT1 decreases inflammation negatively regulating NF-KB pathway, and inducing a metabolic rewiring mediated by its activity on AMPK/PGC-1α and HIF-1α stabilization. In T cell populations, SIRT1 modifies the phenotypic plasticity of Thelper and Treg and induces T cell tolerance. The manipulation of the Sirtuins/NAD axis is an important area of study for therapeutic implications in cancer research to repolarization of immune cell responses and to block tumor progression. TLR4, Toll-like receptor 4; AMPK, AMP-activated protein kinase; HIF, Hypoxia-inducible factor; PD-1, programmed cell death protein 1; CTLA-4, Cytotoxic T-Lymphocyte Antigen 4; TAM, tumor-associated macrophages; MDSC, myeloid-derived suppressive cells.
